Calcium Signaling Pathway Is Involved in the Shedding of ACE2 Catalytic Ectodomain: New Insights for Clinical and Therapeutic Applications of ACE2 for COVID-19
Calcium Signaling Pathway Is Involved in the Shedding of ACE2 Catalytic Ectodomain: New Insights for Clinical and Therapeutic Applications of ACE2 for COVID-19. Artemio García-Escobar, et al. Biomolecules. 2022 Jan;12(1):76. PMC8774087, F1

ACE2 pathway. ACE2 is >300 times more effective converting Ang II to Ang 1–7 than Ang I to Ang 1–9, in the presence of NEP or ACE, can convert Ang I and Ang 1–9 to Ang 1–7. ACE2 membrane-anchored protein at the catalytically active ectodomain undergoes shedding because of ADAM17, forming a soluble form of ACE2. ACE = angiotensin-converting enzyme; ACE2 = angiotensin-converting enzyme 2; Ang = angiotensin; NEP = neprilysin; PCP = prolylcarboxypeptidase; ADAM17 = disintegrin and metalloproteinase domain-containing protein 17; Zn = metalloproteinase zinc-binding site.

Automatic matches of the figure's words to Homo sapiens gene names (unchecked): ACE, ACE2, BAD, ADAM17
